Caspases Cascade
Signalling map from SPIKE. Organism: Homo sapiens.
Caspases, the family of cysteine proteases whose proteolytic activity is the main mechanism by which apoptosis is executed, serve the core of a wide network of proteins that include activators, regulators, and substrates. Following death signals, caspases can be activated by the intrinsic mitochondrial-based pathway, in which internal death cues induce the formation of the apoptosome, a platform for activation of the apical initiator caspase-9, or by the extrinsic pathway, in which activation of death receptors by their extracellular ligands leads to DISC formation and activation of caspase-8 or 10. An additional mechanism for activating caspases involves the Piddosome, by which caspase-2 is activated. These inititator caspases in turn trigger a proteolyctic casacade leading to the activation of the effector caspases, especially caspase-3, which cleave numerous cellular substrates. This map details the physiologically relevant caspase substrates, and the particular cellular phenotypes that are induced by their cleavage. Several regulators modulate the activation steps, and caspases are directly inhibited by the IAP family of proteins. In addition to the initiator and effector caspases, a third sub-family exists, consisting of caspase-1 and its close relatives, which upon activation by the inflammasome, cleave various substrates, including cytoskines, that are involved in inflammatory responses. | ||| | | | |
Genes (91): ACIN1, AIFM1, AKT1, ALDOA, APAF1, BAD, BAK1, BAX, BCAR1, BCL2, BCL2L1, BCL2L11, BCL2L2, BID, BIRC2, BIRC3, BIRC5, BIRC6, BIRC7, BIRC8, CARD16, CARD18, CARD8, CASP1, CASP10, CASP2, CASP3, CASP5, CASP6, CASP7, CASP8, CASP9, CFLAR, CRADD, CTNNB1, CYCS, DFFA, DFFB, EIF2A, EIF3J, EIF4B, EIF4EBP1, EIF4G1, EIF4G2, EIF4G3, ENDOG, ENO1, FADD, FAS, FASLG, FGF2, GAPDH, GOLGA3, GORASP1, GSN, IL18, IL1A, IL1B, IL33, IL37, ITGB4, LMNA, MYL10, MYL12A, MYL12B, MYL5, MYL7, NAIP, NFKBIA, NFKBIB, NFKBIE, NLRP1, NLRP3, NUMA1, PARP1, PIDD1, PRKDC, PSIP1, PTK2, PXN, PYCARD, RIPK1, ROCK1, SPTAN1, SREBF2, TNF, TNFRSF1A, TPI1, TRADD, VIM, XIAP

- BCL2L11 inhibits (-) BCL2 by physical interaction [PMID 9731710]
- BCL2L11 activates (+) BAK1 by physical interaction [PMID 12242151]
- BCL2L11 activates (+) BAX [PMID 12198137, 12242151, 15721256]
- BIRC3 inhibits (-) CASP3 by physical interaction [PMID 9384571, 9990849, 12042762]
- BIRC3 inhibits (-) CASP9 by physical interaction [PMID 9545235, 9990849]
- BIRC3 inhibits (-) CASP7 by physical interaction [PMID 9384571]
- BIRC5 inhibits (-) CASP3 by physical interaction [PMID 9850056]
- BIRC5 inhibits (-) CASP9 by physical interaction [PMID 11069302]
- BIRC5 inhibits (-) CASP7 by physical interaction [PMID 11170436]
- IKK complex inhibits (-) NFKBIE by phosphorylation [PMID 10644043]
- IKK complex inhibits (-) NFKBIB by phosphorylation [PMID 10644043]
- IKK complex inhibits (-) NFKBIA by phosphorylation [PMID 10644043]
- NFKBIE inhibits (-) Nuclear factor kappa-B by physical interaction [PMID 10644043]
- NFKBIB inhibits (-) Nuclear factor kappa-B by physical interaction [PMID 10644043]
- NFKBIA inhibits (-) Nuclear factor kappa-B by physical interaction [PMID 10644043]
-  activates (+) CASP5 by physical interaction [PMID 12191486]
-  activates (+) CASP1 by physical interaction [PMID 12191486]
- CARD8 inhibits (-) CASP1 by physical interaction [PMID 11821383]
- CARD8 inhibits (-) CASP9 by physical interaction [PMID 11408476]
- CFLAR inhibits (-) FADD by physical interaction [PMID 9217161]
- CFLAR inhibits (-) CASP8 by physical interaction [PMID 9880531]
- NLRP1 activates (+) APAF1-CASP9 precursor by physical interaction [PMID 11706994]
- NLRP1 activates (+) CASP5 by physical interaction [PMID 12191486]
- CASP5 activates (+) IL18 [PMID 17039247]
- CASP5 activates (+) IL1B [PMID 17039247]
- focal adhesion complex inhibits (-) membrane blebbing [PMID 10459006]
- focal adhesion complex inhibits (-) Cell rounding and detachment [PMID 9463408, 10224094, 11447317, 11511102, 11825902]
- AKT1 inhibits (-) CASP9 by phosphorylation [PMID 9812896, 16341064]
- BAD inhibits (-) BCL2 by physical interaction [PMID 7834748, 9463381, 11483855, 11583631]
- CARD16 inhibits (-) CASP1 by physical interaction [PMID 11536016]
- CARD18 inhibits (-) CASP1 by physical interaction [PMID 11536016]
- FASLG activates (+) FAS by physical interaction [PMID 9126929, 9228058]
- FAS activates (+) FADD by physical interaction [PMID 7536190, 7538907, 8967952]
- PIDD1 activates (+) CRADD by physical interaction [PMID 15073321]
- CRADD activates (+) RIPK1 by physical interaction [PMID 9044836]
- CRADD activates (+) CASP2 by physical interaction [PMID 8985253, 9695946]
- PYCARD activates (+) CASP1 by physical interaction [PMID 12191486]
- CASP1 inhibits (-) ALDOA by proteolytic processing [PMID 17959595]
- CASP1 inhibits (-) TPI1 by proteolytic processing [PMID 17959595]
- CASP1 inhibits (-) ENO1 by proteolytic processing [PMID 17959595]
- CASP1 activates (+) IL18 [PMID 17039247]
- CASP1 activates (+) IL1B [PMID 17039247]
- CASP1 activates (+) SREBF2 by indirect. promotes processing of SREBP-2 by the S1P and S2P proteases and nuclear localization [PMID 16990137]
- CASP1 activates (+) IL1A by physical interaction. promotes its unconventional secretion [PMID 18329368]
- CASP1 activates (+) FGF2 by physical interaction. promotes non-conventional secretion [PMID 18329368]
- CASP1 activates (+) IL33 by proteolytic processing [PMID 16286016]
- CASP1 activates (+) IL37 by proteolytic processing [PMID 12096920]
- CASP1 activates (+) pyroptotic cell death by indirect [PMID 19156527]
- CASP1 activates (+) Inflammatory response by indirect [PMID 16977333, 19156527]
- CASP1 inhibits (-) GAPDH by proteolytic processing [PMID 17959595]
- CASP1 activates (+) CASP7 by proteolytic processing [PMID 18667412]
- ALDOA activates (+) Glycolysis by indirect [PMID 6115423]
- TPI1 activates (+) Glycolysis by indirect [PMID 6115423]
- ENO1 activates (+) Glycolysis by indirect [PMID 6115423]
- SREBF2 activates (+) Lipid Biosynthesis by indirect. transcriptional upregulation of lipogenic enzymes [PMID 10327282]
- GAPDH activates (+) Glycolysis by indirect [PMID 6115423]
- TNF activates (+) TNFRSF1A by physical interaction [PMID 2158863, 10634209, 19442713]
- TNFRSF1A activates (+) TRADD by physical interaction [PMID 7758105, 8565075]
- TNFRSF1A activates (+) RIPK1 by physical interaction [PMID 8612133]
- TRADD activates (+) FADD by physical interaction [PMID 8565075]
- TRADD activates (+) RIPK1 by physical interaction [PMID 8612133]
- ROCK1 activates (+) MYL7 by phosphorylation [PMID 8702756, 11283607]
- ROCK1 activates (+) MYL12B by phosphorylation [PMID 8702756, 11283607]
- ROCK1 activates (+) MYL10 by phosphorylation [PMID 8702756, 11283607]
- ROCK1 activates (+) MYL5 by phosphorylation [PMID 8702756, 11283607]
- ROCK1 activates (+) MYL12A by phosphorylation [PMID 8702756, 11283607]
- BIRC2 inhibits (-) CASP3 by physical interaction [PMID 9384571, 9990849, 12042762]
- BIRC2 inhibits (-) CASP9 by physical interaction [PMID 9545235, 9990849]
- BIRC2 inhibits (-) CASP7 by physical interaction [PMID 9384571]
- BIRC6 inhibits (-) CASP3 by physical interaction [PMID 15200957]
- BIRC6 inhibits (-) CASP9 by physical interaction [PMID 15300255]
- BIRC6 inhibits (-) CASP7 by physical interaction [PMID 15200957]
- FADD activates (+) CASP8 by physical interaction [PMID 8681376]
- FADD activates (+) RIPK1 by physical interaction [PMID 18485876]
- FADD activates (+) CASP10 by physical interaction [PMID 11717445]
- CASP8 inhibits (-) RIPK1 by proteolytic processing [PMID 8657102, 10469655, 11002417, 11002422, 11042193, 12842894]
- CASP8 activates (+) CASP3 by proteolytic processing [PMID 9765224, 11437602]
- CASP8 activates (+) CASP7. Also Extracted automatically from Kegg XML filespath:hsa04210 [PMID 18329793]
- CASP8 activates (+) CASP6 [PMID 18329793]
- CASP8 activates (+) BID by proteolytic processing [PMID 9727491, 9727492]
- RIPK1 activates (+) FADD by physical interaction [PMID 11002422]
- XIAP inhibits (-) CASP3 by ubiquitination [PMID 9230442, 9525868, 11447297, 11927604]
- XIAP inhibits (-) CASP9 by physical interaction [PMID 11390657, 11927604, 12042762]
- XIAP inhibits (-) CASP7 by physical interaction [PMID 9230442, 9525868, 11359776]
- filamentous actin activates (+) myosin II [PMID 143236]
- filamentous actin activates (+) cytosk. stability [PMID 18613816]
- filamentous actin activates (+) Cell rounding and detachment [PMID 10459006]
- myosin II activates (+) nuclear fragmentation [PMID 15657395]
- myosin II activates (+) membrane blebbing by dephosphorylation [PMID 9456322]
- BCL2 inhibits (-) BAK1 by physical interaction [PMID 9463381]
- BCL2 inhibits (-) BAX [PMID 8358790, 9111042, 9463381]
- BCL2L1 inhibits (-) BAK1 by physical interaction [PMID 11175750, 18178565]
- BCL2L1 inhibits (-) BAX by physical interaction [PMID 9111042, 9153240, 9742125, 11283018, 18178565]
- BCL2L2 inhibits (-) BAK1 by physical interaction [PMID 10381646, 15901672, 18178565]
- BCL2L2 inhibits (-) BAX by physical interaction [PMID 18178565]
- BAK1 activates (+) CYCS by indirect [PMID 11326099, 12232790]
- BAK1 activates (+) AIFM1 by indirect [PMID 12232790]
- BAK1 activates (+) ENDOG by indirect [PMID 12232790]
- BAX activates (+) CYCS by indirect [PMID 11326099, 12232790]
- BAX activates (+) AIFM1 by indirect [PMID 12232790]
- BAX activates (+) ENDOG by indirect [PMID 12232790]
- CYCS activates (+) APAF1 by physical interaction [PMID 9267021]
- APAF1 activates (+) CASP9 by physical interaction [PMID 9488720, 9922454]
- AIFM1 activates (+) DNA fragmentation [PMID 9989411]
- ENDOG activates (+) DNA fragmentation [PMID 11452314]
- CASP10 activates (+) CASP3 by proteolytic processing [PMID 9765224, 11717445]
- CASP10 activates (+) BID by proteolytic processing [PMID 16186808]
- CASP3 activates (+) ROCK1 by proteolytic processing [PMID 11283607]
- CASP3 inhibits (-) BIRC2 by proteolytic processing [PMID 11106668]
- CASP3 inhibits (-) BIRC6 by proteolytic processing [PMID 15200957, 15507451]
- CASP3 activates (+) CASP8 by proteolytic processing. feedback activation loop [PMID 9922454]
- CASP3 inhibits (-) XIAP by protein degradation [PMID 15725726]
- CASP3 inhibits (-) BCL2 by proteolytic processing. converts it to pro-apoptotic molecule [PMID 9395403]
- CASP3 activates (+) CASP10 by proteolytic processing. feedback activation loop [PMID 9922454]
- CASP3 activates (+) CASP9 by proteolytic processing [PMID 8900201]
- CASP3 activates (+) CASP7 by proteolytic processing [PMID 17899380]
- CASP3 inhibits (-) PARP1 by proteolytic processing [PMID 7774019]
- CASP3 inhibits (-) DFFA by proteolytic processing [PMID 9108473, 9422506]
- CASP3 inhibits (-) PTK2 by proteolytic processing [PMID 9463408, 10224094]
- CASP3 inhibits (-) PXN by proteolytic processing [PMID 11447317, 11511102, 11825902]
- CASP3 activates (+) CASP6 by proteolytic processing [PMID 17899380]
- CASP3 inhibits (-) EIF4G3 by proteolytic processing [PMID 10611228, 10672017]
- CASP3 activates (+) EIF4G2 by proteolytic processing [PMID 10611228]
- CASP3 inhibits (-) BCAR1 by proteolytic processing [PMID 11447317, 11511102]
- CASP3 inhibits (-) VIM by proteolytic processing [PMID 11423904]
- CASP3 inhibits (-) EIF4G1 by proteolytic processing [PMID 9819442, 10611228]
- CASP3 inhibits (-) SPTAN1 by proteolytic processing [PMID 8910516, 9624143]
- CASP3 inhibits (-) EIF4EBP1 by proteolytic processing [PMID 10672017]
- CASP3 inhibits (-) PSIP1 by proteolytic processing [PMID 18708362]
- CASP3 inhibits (-) NUMA1 by proteolytic processing [PMID 9463409, 17401638]
- CASP3 activates (+) GSN by proteolytic processing. ]generates an N-terminal fragment that cleaves actin in a Ca2+ independent manner, super-active. [PMID 9323209, 9930654]
- CASP3 activates (+) PRKDC by protein degradation. Generated from PID catalysis pid_i_200489_activator_1 and reaction (pid_i_200489) [PMID 8804412, 12867423]
- CASP3 activates (+) CASP2 by proteolytic processing [PMID 9261102, 9922454]
- CASP3 inhibits (-) GORASP1 by proteolytic processing [PMID 11815631]
- CASP3 inhibits (-) EIF2A by proteolytic processing [PMID 10734073]
- CASP3 inhibits (-) CTNNB1 by proteolytic processing [PMID 9348292]
- CASP3 inhibits (-) EIF4B by proteolytic processing [PMID 11274152]
- CASP3 inhibits (-) Nuclear factor kappa-B by proteolytic processing [PMID 9500443]
- CASP3 inhibits (-) ITGB4 by proteolytic processing [PMID 17178732]
- CASP3 inhibits (-) EIF3J by proteolytic processing [PMID 10672017]
- CASP3 activates (+) ACIN1 by proteolytic processing [PMID 10490026]
- CASP9 activates (+) CASP3 by proteolytic processing [PMID 9390557]
- CASP9 activates (+) CASP7 by proteolytic processing. Extracted automatically from Kegg XML filespath:hsa04210 [PMID 9922454, 17899380]
- CASP7 inhibits (-) PARP1 by proteolytic processing [PMID 16374543]
- CASP7 inhibits (-) DFFA by proteolytic processing [PMID 10318789]
- PARP1 activates (+) DNA repair [PMID 18468963]
- DFFA inhibits (-) DFFB by physical interaction [PMID 10527860, 10932250]
- DFFB activates (+) DNA fragmentation by transcription regulation [PMID 9108473]
- CASP6 inhibits (-) LMNA by proteolytic processing [PMID 8710882]
- LMNA inhibits (-) nuclear fragmentation [PMID 17504143]
- EIF4G3 activates (+) cap-dependent translation initiation [PMID 10611228, 10672017]
- EIF4G2 activates (+) IRES-mediated translation [PMID 10611228]
- VIM inhibits (-) nuclear fragmentation [PMID 10469173]
- VIM activates (+) cytosk. stability [PMID 10469173, 11423904]
- EIF4G1 activates (+) cap-dependent translation initiation [PMID 9819442, 10611228]
- SPTAN1 activates (+) cytosk. stability [PMID 8910516, 9624143]
- EIF4EBP1 activates (+) cap-dependent translation initiation [PMID 10672017]
- NUMA1 inhibits (-) nuclear fragmentation [PMID 17401638]
- GSN activates (+) filamentous actin [PMID 15526166]
- GSN activates (+) cytosk. stability [PMID 10047530]
- CASP2 inhibits (-) GOLGA3 by proteolytic processing [PMID 10791974]
- CASP2 activates (+) BID by proteolytic processing [PMID 11832478]
- GOLGA3 inhibits (-) Golgi fragmentation [PMID 9346242]
- BID inhibits (-) BCL2L1 by physical interaction [PMID 9727492, 15694340]
- BID inhibits (-) BCL2L2 by physical interaction [PMID 15694340]
- BID activates (+) BAK1 by physical interaction [PMID 10950869]
- BID activates (+) BAX by physical interaction [PMID 15574335]
- GORASP1 inhibits (-) Golgi fragmentation [PMID 9346242]
- EIF2A activates (+) cap-dependent translation initiation [PMID 14635255]
- CTNNB1 activates (+) cytosk. stability [PMID 17854762]
- cytosk. stability inhibits (-) cellular fragmentation [PMID 16259978]
- cytosk. stability inhibits (-) membrane blebbing [PMID 10459006]
- EIF4B activates (+) cap-dependent translation initiation [PMID 14635255]
- ITGB4 inhibits (-) Cell rounding and detachment by indirect [PMID 16391815]
- EIF3J activates (+) cap-dependent translation initiation by dephosphorylation [PMID 10672017]
- ACIN1 activates (+) chromatin condensation by transcription regulation [PMID 10490026]
- focal adhesion complex consists of PXN, BCAR1, PTK2
-  consists of CRADD, PIDD1, CASP2
- a6b4 integrin consists of ITGB4
-  consists of NLRP1, CASP1, PYCARD, CASP5
- DISC (Primary complex) FADD, CASP8, CASP10 consists of RIPK1, TRADD, TNFRSF1A, CFLAR, FAS
- APAF1-CASP9 precursor consists of CYCS, CASP9, APAF1